SPATA2: innate immunity interactions
Curated in InnateDB. Organism: Homo sapiens.

- APP interacts with SPATA2 (physical association). protein array, PMID 21832049
- SPATA2 interacts with ELAVL1 (physical association; SPATA2 rna). anti bait coimmunoprecipitation, epithelial cell, cervical cancer cell line, PMID 19322201